MNXR171591: reaction in the MetaNetX namespace

Reaction: UDP + H(+) + (9Z)-18-hydroxyoctadec-9-enoate 18-O-beta-D-glucoside = UDP-alpha-D-glucose + 18-hydroxy-(9Z)-octadecenoate
Mass and charge balanced.
Compounds:
- UDP (MNXM1102128; chebi:58223), C9H11N2O12P2, charge -3, SMILES O=C1C=CN([C@@H]2O[C@H](COP(=O)([O-])OP(=O)([O-])[O-])[C@@H](O)[C@H]2O)C(=O)N1
- H(+) (MNXM1; mnx:PROTON), H, charge 1, SMILES [H+]
- (9Z)-18-hydroxyoctadec-9-enoate 18-O-beta-D-glucoside (MNXM747428; chebi:144061), C24H43O8, charge -1, SMILES O=C([O-])CCCCCCC/C=C\CCCCCCCCO[C@@H]1O[C@H](CO)[C@@H](O)[C@H](O)[C@H]1O
- UDP-alpha-D-glucose (MNXM1364019; chebi:58885), C15H22N2O17P2, charge -2, SMILES O=C1C=CN([C@@H]2O[C@H](COP(=O)([O-])OP(=O)([O-])O[C@H]3O[C@H](CO)[C@@H](O)[C@H](O)[C@H]3O)[C@@H](O)[C@H]2O)C(=O)N1
- 18-hydroxy-(9Z)-octadecenoate (MNXM5428; chebi:78424), C18H33O3, charge -1, SMILES O=C([O-])CCCCCCC/C=C\CCCCCCCCO

The same reaction in each source database:
- Rhea 60960: 18-hydroxy-(9Z)-octadecenoate + UDP-alpha-D-glucose = (9Z)-18-hydroxyoctadec-9-enoate 18-O-beta-D-glucoside + UDP + H(+)
